# NXF3-NXT2 mRNA nuclear export factor complex
Type: complex
Organism: Homo sapiens
Identifier: SIGNOR-C620
Members: NXT2, NXF3

Targets:
NXF3-NXT2 mRNA nuclear export factor complex (complex) up-regulates mRNA_nuclear_export (phenotype) (indirect). PMID 23754955